Neuromast hair cell development enabled by pin1 Drer
GO-CAM causal activity model. Organism: Danio rerio.

Activities:
1. activity of pin1 [PMID 37791075]
   is causally upstream of or within neuromast hair cell development [PMID 37791075]

Gene products: pin1